Candidate Homo sapiens genes, from OCR of the figure and alias matching: PATE1

Caption: Pathway Tools visualization of mixed-acid fermentation flux during aerobic transition. Visualization of EcoCyc–18.0–GEM flux in mixed-acid fermentation during a transition from anaerobic to aerobic growth, created within the EcoCyc mixed-acid fermentation pathway page in Pathway Tools. The upper bound of glucose uptake is set to 10 mmol/gCDW/hr, while the upper bound of oxygen uptake is increased from 0 to 20 mmol/gCDW/hr in 2.5 mmol/gCDW/hr steps. Omics Popups are used to illustrate changes in flux to the mixed-acid fermentation products formate, acetate, and ethanol as the cellular energy and redox balance evolves during the aerobic transition.
Paper: A genome-scale metabolic flux model of Escherichia coli K–12 derived from the EcoCyc database. Daniel S Weaver, et al. BMC Syst Biol. 2014;8:79-79. PMC4086706, F2
Pathway figure: Pathway Tools visualization of mixed-acid fermentation flux during aerobic transition
